Transcription factor: hkb (huckebein)
Organism: Drosophila melanogaster
Source: DroID transcription factor to gene interactions

Targets from REDfly-18-JAN-11 (1):
- salm (spalt major)

Targets from modENCODE-24-JAN-11 (1288):
AkhR, hts, Gale, Vha16-5, Moe, FBgn0037636, Bub3, CG1792, CG13502, sp3, Prx6a, Surf4, FBgn0029173, CG9344, Septin4, Sh3beta, CG42376, CG3097, Archease, Snx3, flfl, CG8839, zen, CrebB, Dph4,
crol, uif, CG4360, Sec3, bru3, Sec61alpha, CG14852, sordd1, CG30001, Mhcl, O-fut2, Asap, ifc, HLH54F, Eip63E, Pax, ebi, CG31650, FBgn0002607, RpS28-like, alpha-Man-IIa, loco, eve, CG9705, UQCR-6.4,
sick, CG12104, mRpS26, CG1233, dpr18, cv, Galphaq, Prx6b, RpL30, CG11362, Camp, CG1172, caps, PIG-L, Slu7, Mpv17, Fur1, CDK2AP1, CG2201, snz, CG4332, spi, Trmt61, fand, CG6650,
Nek2, hkb, mei-38, Cyp4ae1, CG3587, CG17598, Arl1, AP-1gamma, CheA84a, CG33229, aPKC, babo, firl, alphaTub84B, Pka-C2, Sk2, GABPI, Pfrx, DAAM, COX7AL, CG14561, mys, Rca1, CG4709, PIG-B,
Bx, CG13126, RpL13A, RASSF8, CG4004, CG14545, ttk, Naa80, Ppa, z, CG18259, FBgn0259705, GCS2alpha, Spt7, CG9067, CG8306, CG18508, Vav, CycE, Idh3a, Pp1-87B, Exo84, RpS9, Elba2, CG12728,
UbcE2H, Ufd1, Ctr1A, acs, Prosap, Vps39, kibra, ERp60, CG8298, TfIIA-S, Su(Tpl), ArgRS, Xxylt, CG8204, SMC5, Ank2, CG30105, Nmnat, CG17834, twin, NiPp1, oaf, FBgn0259700, Abd-B, nrv2,
amos, eIF4A, Nrx-IV, sol, danr, dmt, aph-1, shot, atl, Spt6, eas, CG42258, E(z), CG42353, Crag, CG33170, pxb, CG14427, sisA, unc-119, ATPsynD, Nhe2, Tg, Ufm1, CG8176,
larp, Tmep, eIF4G1, hang, ClpX, CG15480, Tsen34, Pdk1, ATPsyngamma, FBgn0261014, mRpL18, CG10962, kni, bou, SNCF, simj, 5-HT7, MEP-1, CG15141, CG3638, FBgn0011571, CG12974, CG12159, stck, ftz,
msl-3, CG3008, Kpc1, Mgat4a, shi, CG14478, FBgn0036660, wapl, CG10337, Nadk1a, Dgkepsilon, Cf2, CG8578, shn, bard, Ulp1, RpS8, oc, smash, Tollo, CG6325, CG6693, sbm, RhoGEF4, Fnta,
l(3)76BDm, IKKbeta, CG3857, grh, CG8478, FBgn0267912, Trx2, CG15642, kz, Tpr2, CG8366, Rcd-1, fry, Mgat3, Cdep, FBgn0031912, CG31195, melt, blot, CG31688, Pnn, CG15233, boi, kuk, CLIP-190,
CG12343, CG3760, Chc, CG11593, CG5003, kis, Polr2I, RhoGAP93B, RNF220, CG10581, twi, CG11454, Pgant5, CG6424, PIG-F, CG12379, en, Mppe, FBgn0038341, conv, Sys1, CG4702, Gnptab, htl, Pgm1,
Usp30, heca, Rpn8, CG4036, Rab30, r, Nup154, Alg13, CG5445, superdeath, CG42455, Atg17, Lrch, halo, EMRE, CG11563, CG44838, Tsp39D, Con, ktub, comm2, CG7745, Agpat3, Faf2, Hph,
CG14687, Sbat, jvl, Pglym78, CG17068, Pi3K68D, FBgn0033466, CG4049, CG6044, Trl, icln, Khc-73, trh, aurB, NANS, Nep1, Pink1, tal-1A, RecQ5, Tmem18, CG5521, tal-3A, CG8929, tral, CG14445,
Snap24, Brd, ana3, CG8112, Tomosyn, stx, CG31974, RPA1, mrj, Syx1A, sni, upd2, CG4497, CG12659, Apc, egh, Galphai, CG11334, CG15641, ctrip, CG32276, CSN8, BORCS6, Git, Oda,
vnd, Cpr78Cc, RhoGAP54D, Fer3, Svip, ago, velo, CG6966, Klp3A, Tbc1d8-9, CG11597, Rcd6, bocks, CG5087, wun2, Prim1, Prosalpha1, CG9215, CG13014, Dus2, Pp2A-29B, Larp4B, Ptr, hb, CG3358,
CG9330, chic, kdn, yata, Nup50, CG11815, Paip2, MagR, CG9257, Cdc37, Rga, Fer2LCH, bon, CG7420, CG17202, mim, wrd, CG9426, sky, Sbds, Spn, AstA, CG12194, Fbxl4, CG15117,
CG7987, RAF2, Drep2, IleRS, CG16813, alph, TfAP-2, Hrs, Usp14, Acat2, drl, Septin1, klar, CG7879, l(3)psg2, CycA, Rab3GAP1, EMC6, CG14352, RpL18, hbn, CG42239, Sox21b, Art1, CG15696,
Rab10, mRpS17, FBgn0004009, phtm, svr, Act5C, unk, Hsp60A, PolQ, Sps1, CG15673, Scgbeta, CG3505, MED6, brat, Tom7, alpha-Est10, Aatf, spoon, nuf, FBgn0259704, sll, CG31606, Ppcs, CalpA,
CG5194, srp, Pkc98E, CG18542, Bsg, FBgn0013984, sordd2, alpha-Spec, MAPk-Ak2, CG6961, FBgn0037010, Cdc2rk, Grip84, Rtnl1, SA2, CG6805, bves, Mcm2, Strn-Mlck, Rrp46, CG34183, blp, Loxl2, RhoU, CG14966,
wech, Snx21, CG15877, CG6398, tmod, mid, CG5916, CG3386, gt, NimC4, Rbp1-like, Polr2J, mRpL55, AP-2alpha, Lk6, ca, EloA, CG3942, CG8097, Socs16D, Flo2, Sry-alpha, Nup44A, mtgo, gish,
CG18170, Sxl, Nuak, Pis, Hsc70-3, CdGAPr, E(var)3-9, CBP, CG3032, slp1, pAbp, ato, TAF1C-like, CG16952, fsd, Ide, mRpL47, CG15892, vib, Smurf, Su(dx), twf, ATPsynF, CG13713, CG1324,
CG14104, Ugt36A1, ox, Mst27D, fs(2)ltoPP43, CG5880, scaf, ash1, Orai, tou, CG4537, Cep97, CG11333, RhoGAP16F, Awh, pyx, neur, CG3548, P58IPK, RanBPM, Cortactin, CG3808, Rac2, ham, Dsor1,
EMC10, CG31301, CG30389, CG44325, Doc1, bin3, cad, dco, CG10939, CG12253, B4, Pka-C3, GramD1B, CG12391, Rcd1, Cirl, l(2)k01209, e(y)3, galectin, CG42699, Ced-12, CG7943, bonsai, RpS30, CG4318,
Df31, mir-958, CG12863, CG7059, aurA, CASK, CG12822, CG8312, l(3)L1231, Sirt2, RpL10Ab, Noc3, exex, Usp5, Dpm3, fend, jar, link, Rala, CG6665, FBgn0034967, Ama, CG11300, dunk, seq,
CG12299, Gr97a, Acat1, VhaPPA1-1, car, CG6833, pzg, COX8, Rab4, crp, fs(1)K10, PNKP, roq, px, CG3655, Rint1, cic, goe, CstF64, eIF4G2, fs(1)N, pes, Cul1, hzg, Mi-2,
CG6674, CG9992, Psi, CG15040, Tim9a, CG3281, CG11882, scramb2, Art4, CG1847, lncRNA:CR42862, CG32590, LeuRS-m, fwd, COX7B, Hr96, CG6700, mfas, Dp1, amx, elav, cher, Aldh-III, sli, Vha55,
FBgn0041203, Atg10, Uck, Hrb27C, psidin, VhaAC45, CG2310, cmet, Cdc5, Atu, lectin-22C, Pfdn6, CG13698, RtGEF, CG33111, Rassf, tapas, Mcm5, Task6, scw, SdhAL, Fibp, ph-p, Gp150, CG3420,
CG14907, FBgn0000409, Fit1, noi, Non2, CG9775, CG14441, Nab2, Phb2, sgl, Raf, ohgt, TyrRS, prtp, Dab, Pdrg1, CG17600, Chchd3, CG33523, Klp10A, AnxB11, Tmem43, CG3815, sdt, CG6023,
Wnt5, Slh, FBgn0000556, pkaap, GXIVsPLA2, CG15602, Vps2, smg, CG6689, RpL32, schlank, CG42542, CG9231, Trxr1, Atg13, Cnep1r2, eIF3l, CG42671, mars, l(3)05822, cert, Ehbp1, PDZ-GEF, Chrac-16, MFS14,
CG14777, CG4042, Alp12, dsx-c73A, CG4593, CRIF, CG14434, ppk29, Btk, Tbce, slou, CG8206, Rcc1, Secp43, imd, CG11035, MESK2, FBgn0029899, Akap200, CG10916, Spec2, CG5262, CG11050, sti, kmr,
BBS1, Tmtc3, CG2924, tutl, Rad60, CG12325, asf1, Mondo, CG5478, RpLP2, Mnat9, toc, RasGAP1, Vps28, CG12129, fs(1)h, Tnks, Shrm, jing, 14-3-3zeta, mute, Axn, Sf3b5, CG3776, Invadolysin,
ast, drk, RhoBTB, msps, Csk, CG4098, Dd, CG9902, Caper, CG12920, x16, betaCOP, Bdp1, Calr, FBgn0032915, CG13653, CG5160, Su(z)12, rho-7, sau, Sox102F, hep, Fit2, Kdm3, CG14111,
Lis-1, CG8132, Synd, ATP8A, ems, sro, sas, CG17612, Rpt3, ptc, CG2260, Rubicon, CG12241, Mcr, ncd, rictor, CG15387, SKIP, CG3788, pcx, Ncoa6, sens-2, CG2794, tld, CG43897,
CG32280, Axs, CG13876, ND-ASHI, rdgA, nocte, CG18132, CoRest, Deaf1, Akt, eEF1beta, CG1544, botv, Kap3, Agpat2, CG4239, CREG, Trf4-1, Mipp2, Mob2, endos, Orp8, Fem-1, Gprk2, Oatp58Dc,
Dmtn, CG32756, CG7840, CG33288, ND-B16.6, bsd, CG32263, Drsl6, hid, SF1, Ubqn, CG3529, SIDL, Mic26-27, Kcmf1, RpL37A, Agpat4, Rsph1, for, N, CG13287, Ufl1, CG15891, RpL24-like, dock,
lqfR, CG34348, CG7083, Kap-alpha1, CCHa2, Nup98-96, Stam, CR34320, Gos28, Pkn, CG33158, hth, tll, nsl1, CG31103, CG6066, Rab27, D1, CG14186, Slik, Dscam1, pea, Arfrp1, Mnr, chn,
CG3907, CG33995, odd, Desat1, Cpsf73, Optix, CkIalpha, Tom, fkh, CG31729, Polr1D, CG11791, CstF50, brm, lolal, trbd, CG34117, CG6191, CG7785, Taz, dpp, Vhl, CG32576, Nrt, Task7,
Neos, AP-1-2beta, RYBP, CG16717, SPoCk, Cln7, vnc, Ppt1, La, ssp3, ari-2, Plod, dve, CG15445, CG17019, ACOX1, CG6283, RpLP0-like, p47, CG10804, ss, Ac3, mir-124, RpL34b, PCNA2,
peng, Lnk, CG9171, lncRNA:CR32368, Dh44, cdi, CG14563, CG17129, CG5676, cindr, Irp-1B, CG33169, mdy, CG12680, Fer1HCH, CG11178, CG6565, rpr, ND-18, sta, Drice, CG42561, Atg5, CG13850, E2f1,
H15, Vha16-1, Fbxl7, Ctl2, Hrb98DE, CG12581, CG18507, Dyb, Mrtf, cin, mRpL37, Lim3, CG31523, CG14657, BtbVII, TBPH, CG4882, CG1943, Madm, Tsp97E, rdx, pds5, AP-2sigma, Tailor, CG6983,
uzip, CG15356, Zw10, Cdk9, sprt, svp, CG10053, CG18011, dome, CG5276, egl, tank, CG11679, dan, CG13689, Sym, Hsc70-4, Pitslre, AGO2, CCT3, CG5532, Set, Aduk, CG3038, Naxe,
CG31224, Act42A, mRF1, Indy, RpS13, SMSr, CG4293, lace, SkpA, pcm, su(sable), eIF1A, numb, CG16721, Grx1, mbc, yellow-e3, Nubp2, cno, pbl, CG12081, FBgn0015393, insv, Cyp4ac2, Scm,
zfh1, CG15160, Dlic, Bx42, Hap40, CG12713, dlt, Rsbp15, Elp2, CG7332, CR31958, S6k, sqd, pnt, CG31365, tex, CG5515, su(Hw), PGAP1, Nost, homer, CG11986, CG32772, Rcd5, FBgn0010812,
PsGEF, CG13029, Taf6, CG3036, ITP, ND-B14.5B, CG9003, ProRS-m, CG10366, c11.1, CG5946, FBgn0265434, ND-B8, Chi, Dlc90F, Sema2a, CG5569, MED4, CG11975, capt, PolE1, grn, msn, Ptp99A, CG5346,
pk, SmD3, phyl, CG1486, CG32447, Ndc80, CG2246, RpL37-1, Nrd1, Diedel, mew, ZnT86D, CG31087, CG5850, btd, CkIIbeta, CG42562, ckn, SNRPG, Lon, Rpn12, FBgn0086899, Stt3A, FBgn0028336, Cenp-C,
milt, Idi, CG33791, BthD, mRpS31, CG5013, ras, tsh, yem, CG31125, RhoGEF2, CG17207, NTPase, CG6583, Dhod, CG15118, CG4853, p115, mir-277, Nemp, G9a, Rpn2, D, BNIP3, lov,
pnut, Syx18, luna, neo, CG3253, CCT5, croc, CG17746, CG34290, CG11151, MAGE, Ankle2, Hs2st, kri, CG13427, ap, siz, fax, Nt5b, nero, l(1)G0320, Graf, so, PNPase, Rac1,
Abi, Mapmodulin, ND-MNLL, Stat92E, CG43658, CG15824, CG6695, g, S, CG18540, Pex13, DUBAI, Dll, lncRNA:CR32582, smid, kay, lncRNA:CR30055, TAF1B, RpL3, CG3176, Itpr, mago, stau, SERCA, mas,
abd-A, CG42633, upd1, FBgn0022246, CG8414, CG3862, kst, CG3626, gpp, CG18853, Arp2, tal-AA, Rbp1, kune, Ran, Dtg, GalT1, Nup107, PMCA, insc, mthl1, CG5886, Vinc, CG15814, CenB1A,
CG1910, tey, CG5828, CG15514, CG12991, Dhc64C, Atxn7, CG10802, Daxx, Fpps, Rnb, Cap-D2, mRpL3, Usp15-31, CG12811, crok, CG7369, CG34228, CG5721, CG12112, Phs, Ogg1, CycD, DCTN5-p25, CG13085,
Mettl4, Rho1, Hmt4-20, MAN1, Dok, PVRAP, Cpes, mir-184, RpL34a, CG14511, FBgn0015324, Fancm, UGP, ssh, CG12054, Slbp, mh, ena, RpL9, caup, eff, FBgn0035416, fra, CG11498, Vps33B,
MED8, tal-2A, Nop60B, nvy, CG14483, CG33258, mir-34, Prosalpha1R, eca, S6KL, CG3556, Blos3, l(3)07882
